Compound: 6-Keto-prostaglandin F1alpha
KEGG compound C05961
Also called: 6-Keto-prostaglandin F1a; 6-Keto-PGF1alpha; 6-Keto-PGF1a

[Properties]
  Formula: C20H34O6
  Exact mass: 370.2355
  Mol weight: 370.48

[Reactions]
  Prostaglandin I2 + H2O <=> 6-Keto-prostaglandin F1alpha (R03521)
  6-Keto-prostaglandin F1alpha + Acceptor <=> 6-Keto-prostaglandin E1 + Reduced acceptor (R05059)

[Pathways]
  Arachidonic acid metabolism (map00590)
  Metabolic pathways (map01100)

[Classification]
  Lipids > FA  Fatty acyls > FA03 Eicosanoids > FA0301 Prostaglandins

[Cross-references]
  CAS: 58962-34-8
  PubChem: 8245
  LIPIDMAPS: LMFA03010001
  NIKKAJI: J240.195I
